Reaction: Acyl-[acyl-carrier protein] + a 2-acyl-3-O-(beta-D-galactosyl)-sn-glycerol = Acyl-carrier protein + 1,2-Diacyl-3-beta-D-galactosyl-sn-glycerol
Not balanced or not checked.

The same reaction in each source database:
- KEGG: Acyl-[acyl-carrier protein] + 2-Acyl-3-O-(beta-D-galactosyl)-sn-glycerol <=> Acyl-carrier protein + 1,2-Diacyl-3-beta-D-galactosyl-sn-glycerol

Names: acyl-[acyl-carrier protein]:D-galactosylacylglycerol O-acyltransferase; galactosylacylglycerol O-acyltransferase
EC numbers: 2.3.1.141 (galactosylacylglycerol O-acyltransferase)
Source identifiers: KEGG R04473
MetaNetX MNXR148755
